Stimulation of receptor tyrosine kinases can trigger the PI3K/AKT signaling pathway and promote H2O2 production via NOX2 activity
Redox Regulation of PTEN by Reactive Oxygen Species: Its Role in Physiological Processes. Vu Hoang Trinh, et al. Antioxidants (Basel). 2024 Feb;13(2). PMC10886030, F5

Stimulation of receptor tyrosine kinases can trigger the PI3K/AKT signaling pathway and promote H2O2 production via NOX2 activity. H2O2 can react with HCO3− to form HCO4− and inhibit PTEN, the negative regulator of the PI3K/AKT pathway. This mechanism plays a crucial role in physiological processes such as cardiovascular remodeling, vascular constriction, neuronal regeneration, immune responsiveness, insulin-related metabolism, and myogenesis

Automatic matches of the figure's words to Homo sapiens gene names (unchecked): PIK3CA, PIK3CB, PIK3CD, PIK3CG, PIK3R3, PIK3R4, PIK3R5, PIK3R6, PIK3R1, PIK3R2, AKT1, AKT2, AKT3, PTEN
